EC 3.1.1.7: acetylcholinesterase (BRENDA) (part 5 of 17)

Kato, Y.; Tanaka, T.; Miyata, T. Comparison of kinetic properties of a hydrophilic form of acetylcholinesterase purified from strains susceptible and resistant to carbamate and organophosphorus insecticides of green rice leafhopper (Nephotettix cincticeps Uhler) (2004), Pestic. Biochem. Physiol., 79, 64-73.
Organisms: Nephotettix cincticeps Uhler
Protein: strains susceptible and resistant to carbamate and organophosphorus insecticides
Substrates and products: acetylthiocholine + H2O -> thiocholine + acetate; butyrylthiocholine + H2O -> butyrate + thiocholine; propionylthiocholine + H2O -> propanoate + thiocholine
Inhibitors (-): acetylthiocholine (N-methyl carbamate-resistant strain, no substrate inhibition up to 0.01 mM); butyrylthiocholine (N-methyl carbamate-resistant strain, no substrate inhibition up to 0.01 mM); Monocrotophos (N-methyl carbamate-resistant strain is 65fold more sensitive than susceptible strain); propionylthiocholine (N-methyl carbamate-resistant strain, no substrate inhibition up to 0.01 mM); propoxur (N-methyl carbamate-resistant strain is 53fold less sensitive than susceptible strain)
KM: 0.0391 mM for propionylthiocholine (pH 7.5, 25°C, N-methyl carbamate-susceptible strain); 0.0461 mM for butyrylthiocholine (pH 7.5, 25°C, N-methyl carbamate-susceptible strain); 0.0511 mM for acetylthiocholine (pH 7.5, 25°C, N-methyl carbamate-susceptible strain); 0.0852 mM for butyrylthiocholine (pH 7.5, 25°C, N-methyl carbamate-resisitant strain); 0.0881 mM for propionylthiocholine (pH 7.5, 25°C, N-methyl carbamate-resistant strain); 0.0918 mM for acetylthiocholine (pH 7.5, 25°C, N-methyl carbamate-resistant strain)
Specific activity: 4.6 µmol/min/mg (pH 7.5, 25°C, substrate butyrylthiocholine, N-methyl carbamate-susceptible strain); 14.5 µmol/min/mg (pH 7.5, 25°C, substrate butyrylthiocholine, N-methyl carbamate-resisitant strain); 27 µmol/min/mg (pH 7.5, 25°C, substrate propionylthiocholine, N-methyl carbamate-resistant strain); 30.5 µmol/min/mg (pH 7.5, 25°C, substrate propionylthiocholine, N-methyl carbamate-susceptible strain); 70.2 µmol/min/mg (pH 7.5, 25°C, substrate acetylthiocholine, N-methyl carbamate-susceptible strain); 123 µmol/min/mg (pH 7.5, 25°C, substrate acetylthiocholine, N-methyl carbamate-resistant strain)
pH optimum: 8.5 (both isoform isolated from strain susceptible and from strain resistant to carbamate and organophosphorus insecticides)

Ali, H.M.; Sharaf Eldeen, H.A.; Hikal, M.S. Selectivity, acetylcholinesterase inhibition kinetics, and quantitative structure-activity relationships of a series of N-(2-oxido-1,3,2-benzodioxa-phosphol-2-yl) amino acid ethyl or diethyl esters (2005), Pestic. Biochem. Physiol., 83, 58-65.
Organisms: Musca domestica, Oryctolagus cuniculus
Protein: albino rabbit [Oryctolagus cuniculus]
Substrates and products: acetylthiocholine iodide + H2O -> thiocholine iodide + acetate [Oryctolagus cuniculus, Musca domestica]
Inhibitors (-): diethyl (2S)-2-((2-oxido-1,3,2-benzodioxaphosphol-2-yl)amino)pentanedioate (50% inhibition at 0.454 mM) [Musca domestica]; diethyl (2S)-2-((2-oxido-1,3,2-benzodioxaphosphol-2-yl)amino)pentanedioate (50% inhibition at 1.226 mM) [Oryctolagus cuniculus]; diethyl (2S)-2-((2-oxido-1,3,2-benzodioxaphosphol-2-yl)amino)succinate (50% inhibition at 0.651 mM) [Musca domestica]; diethyl (2S)-2-((2-oxido-1,3,2-benzodioxaphosphol-2-yl)amino)succinate (50% inhibition at 0.577 mM) [Oryctolagus cuniculus]; ethyl ((2-oxido-1,3,2-benzodioxaphosphol-2-yl)amino)acetate (50% inhibition at 0.626 mM) [Musca domestica]; ethyl ((2-oxido-1,3,2-benzodioxaphosphol-2-yl)amino)acetate (50% inhibition at 0.460 mM) [Oryctolagus cuniculus]; ethyl (2S)-2-((2-oxido-1,3,2-benzodioxaphosphol-2-yl)amino)-3-phenylpropanoate (50% inhibition at 0.332 mM) [Musca domestica]; ethyl (2S)-2-((2-oxido-1,3,2-benzodioxaphosphol-2-yl)amino)-3-phenylpropanoate (50% inhibition at 0.406 mM) [Oryctolagus cuniculus]; ethyl (2S)-2-((2-oxido-1,3,2-benzodioxaphosphol-2-yl)amino)hexanoate (50% inhibition at 0.321 mM) [Musca domestica]; ethyl (2S)-2-((2-oxido-1,3,2-benzodioxaphosphol-2-yl)amino)hexanoate (50% inhibition at 0.506 mM) [Oryctolagus cuniculus]; ethyl (2S)-2-((2-oxido-1,3,2-benzodioxaphosphol-2-yl)amino)propanoate (50% inhibition at 0.615 mM) [Musca domestica]; ethyl (2S)-2-((2-oxido-1,3,2-benzodioxaphosphol-2-yl)amino)propanoate (50% inhibition at 0.537 mM) [Oryctolagus cuniculus]; ethyl (2S)-3-methyl-2-((2-oxido-1,3,2-benzodioxaphosphol-2-yl)amino)butanoate (50% inhibition at 0.454 mM) [Musca domestica]; ethyl (2S)-3-methyl-2-((2-oxido-1,3,2-benzodioxaphosphol-2-yl)amino)butanoate (50% inhibition at 0.394 mM) [Oryctolagus cuniculus]; ethyl (2S)-3-methyl-2-((2-oxido-1,3,2-benzodioxaphosphol-2-yl)amino)pentanoate (50% inhibition at 0.345 mM) [Musca domestica]; ethyl (2S)-3-methyl-2-((2-oxido-1,3,2-benzodioxaphosphol-2-yl)amino)pentanoate (50% inhibition at 0.387 mM) [Oryctolagus cuniculus]; ethyl (2S)-4-(methylthio)-2-((2-oxido-1,3,2-benzodioxaphosphol-2-yl)amino)butanoate (50% inhibition at 0.386 mM) [Musca domestica]; ethyl (2S)-4-(methylthio)-2-((2-oxido-1,3,2-benzodioxaphosphol-2-yl)amino)butanoate (50% inhibition at 0.551 mM) [Oryctolagus cuniculus]; ethyl (2S)-4-amino-2-((2-oxido-1,3,2-benzodioxaphosphol-2-yl)amino)-4-oxobutanoate (50% inhibition at 0.420 mM) [Musca domestica]; ethyl (2S)-4-amino-2-((2-oxido-1,3,2-benzodioxaphosphol-2-yl)amino)-4-oxobutanoate (50% inhibition at 0.385 mM) [Oryctolagus cuniculus]; ethyl (2S)-4-methyl-2-((2-oxido-1,3,2-benzodioxaphosphol-2-yl)amino)pentanoate (50% inhibition at 0.196 mM) [Musca domestica]; ethyl (2S)-4-methyl-2-((2-oxido-1,3,2-benzodioxaphosphol-2-yl)amino)pentanoate (50% inhibition at 0.427 mM) [Oryctolagus cuniculus]; fenitrothion (i.e. O,O-dimethyl-O-(3-methyl-4-nitrophenyl) phosphorothioate, 50% inhibition at 394 mM) [Musca domestica]; fenitrothion (i.e. O,O-dimethyl-O-(3-methyl-4-nitrophenyl) phosphorothioate, 50% inhibition at 366 mM) [Oryctolagus cuniculus]; proposed inhibition mechanism for 1,3,2-benzodioxaphopholenes [Musca domestica, Oryctolagus cuniculus]
KM: 0.0003437 mM for acetylthiocholine iodide (pH 7.2, 30°C) [Oryctolagus cuniculus, Musca domestica]
Source tissue: blood plasma [Oryctolagus cuniculus]; head [Musca domestica]

Tsakiris, S.; Giannoulia-Karantana, A.; Simintzi, I.; Schulpis, K.H. The effect of aspartame metabolites on human erythrocyte membrane acetylcholinesterase activity (2006), Pharm. Res., 53, 1-5.
Organisms: Homo sapiens
Inhibitors (-): Aspartame (and its metabolites, inhibitory above 2.8 mg per kg body weight); L-aspartate (inhibitory above 2.8 mM); L-phenylalanine (inhibitory above 0.14 mM); methanol (inhibitory above 0.14 mM)
Localisation: membrane
Source tissue: erythrocyte

Sagane, Y.; Nakagawa, T.; Yamamoto, K.; Michikawa, S.; Oguri, S.; Momonoki, Y.S. Molecular characterization of maize acetylcholinesterase: a novel enzyme family in the plant kingdom (2005), Plant Physiol., 138, 1359-1371.
Organisms: Zea mays
Substrates and products: acetylthiocholine + H2O -> acetate + thiocholine; no substrate: S-butyrylthiocholine; propionylthiocholine + H2O -> propanoate + thiocholine (preferred over acetylthiocholine)
Inhibitors (-): neostigmine bromide (competitive)
Ki: 0.0031 mM for neostigmine bromide (pH 7.0, 30°C, substrate acetylthiocholine); 0.0047 mM for neostigmine bromide (pH 7.0, 30°C, substrate propionylthiocholine)
KM: 3.1 mM for propionylthiocholine (pH 7.0, 30°C); 4.7 mM for acetylthiocholine (pH 7.0, 30°C)
Specific activity: 82.5 µmol/min/mg (pH 7.0, 30°C)
Source tissue: seedling
Post-translational modification: proteolytic modification (sequence contains a signal peptide)
Subunits: enzyme exists as a mixture of 88 kDa dimers consisting of disulfide-linked 42- to 44-kDa polypeptides and a 42- to 44-kDa monomer, SDS-PAGE
Molecular weight: 67000 Da (gel filtration)

Rosenfeld, C.A.; Sultatos, L.G. Concentration-dependent kinetics of acetylcholinesterase inhibition by the organophosphate paraoxon (2006), Toxicol. Sci., 90, 460-469.
Organisms: Homo sapiens
Protein: recombinant protein
Reaction and mechanism: acetylcholine + H2O = choline + acetate (computer-modelled comparison of ordered uni bi and ki kinetic mechanism. ki model is accurate at equilibrium and when the inhibitor concentration is well below its Kd value)
Inhibitors (-): chlorpyrifos oxon; paraoxon

Cometa, M.F.; Lorenzini, P.; Fortuna, S.; Volpe, M.T.; Meneguz, A.; Palmery, M. In vitro inhibitory effect of aflatoxin B1 on acetylcholinesterase activity in mouse brain (2005), Toxicology, 206, 125-135.
Organisms: Mus musculus
Protein: isoforms G1 and G4
Substrates and products: acetylthiocholine + H2O -> acetate + thiocholine
Inhibitors (-): aflatoxin B1 (50% inhibition at 0.031 mM by increase of Km-value and decrease of vmax-value. Partial recativation by 2-aldoxime, i.e. 2-PAM, pyridin-2-aldoxime 1-methoiodide); BW284c51 (50% inhibition at 0.000021 mM)
KM: 0.04 mM for acetylthiocholine (pH 7.2, 25°C); 0.062 mM for acetylthiocholine (pH 7.2, 25°C, presence of aflatoxin B1 at 0.001 mM); 0.133 mM for acetylthiocholine (pH 7.2, 25°C, presence of aflatoxin B1 at 0.1 mM)
Source tissue: brain

Colletier, J.P.; Royant, A.; Specht, A.; Sanson, B.; Nachon, F.; Masson, P.; Zaccai, G.; Sussman, J.L.; Goeldner, M.; Silman, I.; Bourgeois, D.; Weik, M. Use of a caged analogue to study the traffic of choline within acetylcholinesterase by kinetic crystallography (2007), Acta Crystallogr. Sect. D, 63, 1115-1128.
Organisms: Tetronarce californica
Protein: ache (P04058)
Substrates and products: acetylthiocholine + H2O -> thiocholine + acetate (catalytic residues are Ser200 and Trp84)
Inhibitors (-): [1-(2-nitrophenyl)-2,2,2-trifluoroethyl]-arsenocholine iodide (caged compound, binding structure and mechanism with AChE, binding within the active-site gorge, overview)
Ki: 0.027 mM for [1-(2-nitrophenyl)-2,2,2-trifluoroethyl]-arsenocholine iodide (pH 7.0, 20°C)
Subunits: two domains on either side of the active-site gorge, residues 4-305 and residues 306-535, the catalytic Ser200 and Trp84 are shown at the bottom of the gorge and the peripheral-site Trp279 at its rim, three-dimensional structure, overview
pH optimum: 7 (assay at)
Temperature optimum: 20 °C (assay at)
Crystal structure: purified enzyme, hangingdrop vapour-diffusion method, 4°C, 11.5 mg/ml protein, the mother liquor contains 32% PEG 200, 0.15 M MES, pH 5.8-6.2, soaking of the crystals in the dark for 12 h at 4°C in mother liquor containing 5 mM [1-(2-nitrophenyl)-2,2,2-trifluoroethyl]-arsenocholine iodide, pH 6.0, X-ray diffraction structure determination and anaylsis at 2.4 A resolution
Names used: AChE

Guloglu, O.F.; Turkoglu, V.; Celik, I. Purification and characterization of acetylcholinesterase from sheep liver and inhibition by some painkillers (2006), Asian J. Chem., 18, 1097-1103.
Organisms: Ovis aries
Substrates and products: acetylthiocholine + H2O -> thiocholine + acetate
Metals and ions: ammonium sulfate (activates optimally at 0.2 M)
Inhibitors (-): neostigmine methylsulfate (painkiller); paracetamol/caffeine (painkiller preparation); paracetamol/propifenazone/caffeine (painkiller preparation)
Ki: 1.02 mM for neostigmine methylsulfate; 1.24 mM for paracetamol/propifenazone/caffeine; 1.27 mM for paracetamol/caffeine
IC50: 1.246 mM for paracetamol/caffeine; 1.646 mM for paracetamol/propifenazone/caffeine; 4.326 mM for neostigmine methylsulfate
Source tissue: liver
pH optimum: 7.5-8.5
Temperature optimum: 35 °C
Purification: native enzyme from liver 3541.7fold to homogeneity by affinity chromatography
Names used: AChE

Schallreuter, K.U.; Gibbons, N.C.; Elwary, S.M.; Parkin, S.M.; Wood, J.M. Calcium-activated butyrylcholinesterase in human skin protects acetylcholinesterase against suicide inhibition by neurotoxic organophosphates (2007), Biochem. Biophys. Res. Commun., 355, 1069-1074.
Organisms: Homo sapiens
Natural substrates and products: calcium-activated BuchE, EC 3.1.1.8, acts as a major protective mechanism against suicide inhibition of AchE by organophosphates in this non-neuronal tissue, overview
Substrates and products: acetylthiocholine + H2O -> thiocholine + acetate
Metals and ions: AchE is not affected by Ca2+
Inhibitors (-): O-ethyl-O-(4-nitrophenyl)-phenylphosphonothioate
Ki: 0.045 mM for O-ethyl-O-(4-nitrophenyl)-phenylphosphonothioate (pH 7.4)
Source tissue: skin
pH optimum: 7.4 (assay at)
Names used: AChE

Eckert, S.; Eyer, P.; Mueckter, H.; Worek, F. Kinetic analysis of the protection afforded by reversible inhibitors against irreversible inhibition of acetylcholinesterase by highly toxic organophosphorus compounds (2006), Biochem. Pharmacol., 72, 344-357.
Organisms: Homo sapiens
Substrates and products: acetylthiocholine iodide + H2O -> thiocholine + acetate
Inhibitors (-): huperzine A (reversible inhibition, effects of pre-inhibition by physostigmine, pyridostigmine and huperzine A on inhibition by paraoxon, overview); paraoxon (irreversible inhibition, effects of pre-inhibition by physostigmine, pyridostigmine and huperzine A on inhibition by paraoxon, overview); physostigmine (reversible inhibition, effects of pre-inhibition by physostigmine, pyridostigmine and huperzine A on inhibition by paraoxon, overview); pyridostigmine (reversible inhibition, effects of pre-inhibition by physostigmine, pyridostigmine and huperzine A on inhibition by paraoxon, overview)
Ki: steady-state inhibition kinetics, overview
IC50: 0.00004 mM for huperzine A (pH 7.4, 37°C); 0.000061 mM for physostigmine (pH 7.4, 37°C); 0.000904 mM for pyridostigmine (pH 7.4, 37°C)
Source tissue: erythrocyte
Names used: AChE

BRENDA reference 678096
Organisms: Homo sapiens
Substrates and products: acetylthiocholine + H2O -> thiocholine + acetate
Activators (+): reactivation of phosphoramidate-inhibited enzyme by oximes, e.g. obidoxime, TMB-4, MMB-4, HI 6, and HLö7, reactivation kinetics, overview
Inhibitors (-): fenamiphos (a phosphoramidate, no reactivation by oximes); metamidophos (easy reactivation by oximes); structure-function relationship of inhibition, overview; Tabun (a phosphoramidate, 16 derivatives, overview, no reactivation by oximes)
pH optimum: 7.4 (assay at)
Temperature optimum: 37 °C (assay at)
Names used: AChE

Eckert, S.; Eyer, P.; Herkert, N.; Bumm, R.; Weber, G.; Thiermann, H.; Worek, F. Comparison of the oxime-induced reactivation of erythrocyte and muscle acetylcholinesterase following inhibition by sarin or paraoxon, using a perfusion model for the real-time determination of membrane-bound acetylcholinesterase activity (2008), Biochem. Pharmacol., 75, 698-703.
Organisms: Homo sapiens
Substrates and products: acetylthiocholine + H2O -> thiocholine + acetate
Activators (+): oxime-induced reactivation of the enzyme following inhibition by sarin or paraoxon, overview
Inhibitors (-): paraoxon (oxime-induced reactivation of the enzyme following inhibition by sarin or paraoxon, overview); sarin (oxime-induced reactivation of the enzyme following inhibition by sarin or paraoxon, overview)
Localisation: membrane (bound)
Source tissue: erythrocyte; muscle (intercostal)
pH optimum: 7.4 (assay at)
Temperature optimum: 37 °C (assay at)
Names used: membrane-bound acetylcholinesterase

Luo, C.; Tong, M.; Chilukuri, N.; Brecht, K.; Maxwell, D.M.; Saxena, A. An in vitro comparative study on the reactivation of nerve agent-inhibited guinea pig and human acetylcholinesterases by oximes (2007), Biochemistry, 46, 11771-11779.
Organisms: Cavia porcellus, Homo sapiens
Natural substrates and products: the reactivation of nerve agent-inhibited acetylcholinesterase by oxime is the most important step in the treatment of nerve agent poisoning, overview [Cavia porcellus, Homo sapiens]
Substrates and products: acetylthiocholine + H2O -> thiocholine + acetate [Cavia porcellus, Homo sapiens]
Activators (+): 2-PAM (i.e. 2-[hydroxyiminomethyl]-1-methyl-pyridinium chloride, an oxime that reactivates nerve-agent-inhibited AChE) [Cavia porcellus, Homo sapiens]; HI-6 (i.e. 1-[[[4-(aminocarbonyl)pyridinio]methoxy]methyl]-2-[(hydroxyimino)methyl]-pyridinium dimethanesulfonate, an oxime that reactivates nerve-agent-inhibited AChE) [Cavia porcellus, Homo sapiens]; HLo-7 (i.e. 1-[[[4-(aminocarbonyl)pyridinio]-methoxy]methyl]-2,4-bis-[(hydroxylimino)methyl] pyridinium dimethanesulfonate, an oxime that reactivates nerve-agent-inhibited AChE) [Cavia porcellus, Homo sapiens]; ICD-585 (i.e. 1-(2-hydroxyiminomethyl-1-pyridinium)-1'-(4-carboxy-aminopyridinium)-trimethylene hydrochloride, an oxime that reactivates nerve-agent-inhibited AChE) [Cavia porcellus, Homo sapiens]; MMB4 (i.e. 1,1'-trimethylene bis(4-hydroxyimino methyl) pyridinium dichloride, an oxime that reactivates nerve-agent-inhibited AChE) [Cavia porcellus, Homo sapiens]; the reactivation of nerve agent-inhibited acetylcholinesterase by oximes, 2-PAM, MMB4, HI-6, HLo-7, and ICD-585, is the most important step in the treatment of nerve agent poisoning, e.g. by G and V type nerve agents, reactivation kinetics, overview [Cavia porcellus, Homo sapiens]
Inhibitors (-): cyclosarin (reactivation of sarin-inhibited acetylcholinesterase by oximes, 2-PAM, MMB4, HI-6, HLo-7, and ICD-585, overview) [Cavia porcellus, Homo sapiens]; the reactivation of nerve agent-inhibited acetylcholinesterase by oximes, 2-PAM, MMB4, HI-6, HLo-7, and ICD-585, is the most important step in the treatment of nerve agent poisoning, e.g. by G and V type nerve agents, reactivation kinetics, determination of the aging rate constants of nerve agent-inhibited AChE, overview [Cavia porcellus, Homo sapiens]; O-ethyl S-2-N,N-diisopropylaminoethyl methylphosphonothiolate (reactivation of sarin-inhibited acetylcholinesterase by oximes, 2-PAM, MMB4, HI-6, HLo-7, and ICD-585, overview) [Cavia porcellus, Homo sapiens]; O-isobutyl S-2-N,N-diethylaminoethyl methylphosphonothiolate (reactivation of sarin-inhibited acetylcholinesterase by oximes, 2-PAM, MMB4, HI-6, HLo-7, and ICD-585, overview) [Cavia porcellus, Homo sapiens]; sarin (reactivation of sarin-inhibited acetylcholinesterase by oximes, 2-PAM, MMB4, HI-6, HLo-7, and ICD-585, overview) [Cavia porcellus, Homo sapiens]; soman (reactivation of sarin-inhibited acetylcholinesterase by oximes, 2-PAM, MMB4, HI-6, HLo-7, and ICD-585, overview) [Cavia porcellus, Homo sapiens]; Tabun (reactivation of sarin-inhibited acetylcholinesterase by oximes, 2-PAM, MMB4, HI-6, HLo-7, and ICD-585, overview) [Cavia porcellus, Homo sapiens]
Localisation: membrane (anchored to erythrocyte membranes) [Cavia porcellus]
Source tissue: erythrocyte [Cavia porcellus]
Subunits: dimer [Cavia porcellus]
pH optimum: 8 (assay at) [Cavia porcellus, Homo sapiens]
Temperature optimum: 25 °C (assay at) [Cavia porcellus, Homo sapiens]
Cloning: stable expression in CHO cells [Homo sapiens]
Purification: native enzyme released from erythrocyte membranes anchor by phosphatidylinositol-specific phospholipase C, followed by affinity chromatography on a procainamide resin, and anion exchange chromatography [Cavia porcellus]; recombinant enzyme from stably expressing CHO cells by affinity chromatography on a procainamide resin, to homogeneity [Homo sapiens]
Names used: AChE [Cavia porcellus, Homo sapiens]

Hoernberg, A.; Tunemalm, A.K.; Ekstroem, F. Crystal structures of acetylcholinesterase in complex with organophosphorus compounds suggest that the acyl pocket modulates the aging reaction by precluding the formation of the trigonal bipyramidal transition state (2007), Biochemistry, 46, 4815-4825.
Organisms: Mus musculus
Protein: Ache (P21836)
Reaction and mechanism: acetylcholine + H2O = choline + acetate (formation of the trigonal bipyramidal transition state)
Substrates and products: acetylthiocholine + H2O -> thiocholine + acetate
Inhibitors (-): diisopropyl fluorophosphate (nerve agent, binding structure, overview); fenamiphos (an organophosphorous-based insecticide, binding structure, overview); methamidophos (an organophosphorous-based insecticide, binding structure, overview); sarin (nerve agent, binding structure, overview); VX (nerve agent) (i.e. O-ethyl S-2-isopropylaminoethyl methylphosphonothiolate, nerve agent, binding structure, overview)
Crystal structure: enzyme in complex with inhibitors, nerve agents and organophosphorous-based insecticides, in aged and non-aged forms, the non-aged complexes are generated by crystal soaking methods, by slow equilibration of crystals in X-buffer composed of 28% v/v PEG monomethyl ether 750, and 100 mM HEPES, pH 7.0, prior to data collection, X-buffer is supplemented with the appropriate organophosphorous compound at a concentration of 10 mM for sarin, VX, and diisopropyl fluorophosphate and 100 mM for methamidophos and fenamifos, the solution is subsequently added to the equilibrated crystals in several portions during different periods, aged forms establish during several weeks, X-ray diffraction structure determination and anaylsis at 2.5-2.9 A resolution, modelling
Names used: AChE

Poyot, T.; Nachon, F.; Froment, M.; Loiodice, M.; Wieseler, S.; Schopfer, L.M.; Lockridge, O.; Masson, P. Mutant of Bungarus fasciatus acetylcholinesterase with low affinity and low hydrolase activity toward organophosphorus esters (2006), Biochim. Biophys. Acta, 1764, 1470-1478.
Organisms: Bungarus fasciatus, Homo sapiens
Substrates and products: acetylthiocholine + H2O -> thiocholine + acetate [Homo sapiens, Bungarus fasciatus]; diisopropyl phosphofluoridate + H2O -> ? (mutant G117H, no activity with the wild-type enzyme) [Homo sapiens]; diisopropyl phosphofluoridate + H2O -> ? (mutant G122H/Y124Q/S125T, no activity with the wild-type enzyme) [Bungarus fasciatus]; echothiophate + H2O -> ? (mutant G117H, no activity with the wild-type enzyme) [Homo sapiens]; echothiophate + H2O -> ? (mutant G122H/Y124Q/S125T, no activity with the wild-type enzyme) [Bungarus fasciatus]; paraoxon + H2O -> diethylphosphate + 4-nitrophenol (mutant G117H, no activity with the wild-type enzyme) [Homo sapiens]; paraoxon + H2O -> diethylphosphate + 4-nitrophenol (mutant G122H/Y124Q/S125T, no activity with the wild-type enzyme) [Bungarus fasciatus]
Inhibitors (-): chlorpyrifos-oxon (complete inhibition of wild-type enzyme) [Bungarus fasciatus]; demeton (complete inhibition of wild-type enzyme) [Bungarus fasciatus]; diisopropyl phosphofluoridate (complete inhibition of wild-type enzyme, not of mutant G122H/Y124Q/S125T) [Bungarus fasciatus]; Echothiophate (complete inhibition of wild-type enzyme, not of mutant G122H/Y124Q/S125T) [Bungarus fasciatus]; inhibition mechanism, overview [Bungarus fasciatus]; paraoxon (complete inhibition of wild-type enzyme, not of mutant G122H/Y124Q/S125T) [Bungarus fasciatus]
Ki: inhibition kinetics [Bungarus fasciatus]
KM: kinetics, wild-type and mutant enzymes [Bungarus fasciatus]; 0.052 mM for acetylthiocholine (pH 7.0, 25°C, wild-type enzyme) [Bungarus fasciatus]; 34 mM for acetylthiocholine (pH 7.0, 25°C, mutant G122H/Y124Q/S125T) [Bungarus fasciatus]
kcat: 64.8 s-1 for acetylthiocholine (pH 7.0, 25°C, mutant G122H/Y124Q/S125T) [Bungarus fasciatus]; 293.3 s-1 for acetylthiocholine (pH 7.0, 25°C, mutant G122H/Y124Q/S125T) [Bungarus fasciatus]; 4417 s-1 for acetylthiocholine (pH 7.0, 25°C, wild-type enzyme) [Bungarus fasciatus]
Variants: G117H (site-directed mutagenesis, the mutant enzyme hydrolyzes organophosphorous compounds in contrast to the wild-type enzyme) [Homo sapiens]; G122H/Y124Q/S125T (site-directed mutagenesis, the mutant shows reduced activity compared to the wild-type enzyme, but does not show substrate inhibition up to 80 mM acetylthiocholine concentration, the mutant enzyme hydrolyzes organophosphorous compounds in contrast to the wild-type enzyme) [Bungarus fasciatus]
pH optimum: 7 (assay at) [Homo sapiens, Bungarus fasciatus]
Temperature optimum: 25 °C (assay at) [Homo sapiens, Bungarus fasciatus]
Cloning: stable expression of mutant enzyme in CHO cells [Homo sapiens]; stable expression of wild-type and mutant enzymes in CHO-K1 cells [Bungarus fasciatus]
Names used: AChE [Homo sapiens, Bungarus fasciatus]

Piazzi, L.; Belluti, F.; Bisi, A.; Gobbi, S.; Rizzo, S.; Bartolini, M.; Andrisano, V.; Recanatini, M.; Rampa, A. Cholinesterase inhibitors: SAR and enzyme inhibitory activity of 3-[omega-(benzylmethylamino)alkoxy]xanthen-9-ones (2007), Bioorg. Med. Chem., 15, 575-585.
Organisms: Homo sapiens
Substrates and products: acetylthiocholine iodide + H2O -> thiocholine iodide + acetate
Inhibitors (-): 3-[10-(benzylmethylamino)decyloxy]xanthen-9-one; 3-[11-(benzylmethylamino)undecyloxy]xanthen-9-one; 3-[12-(benzylmethylamino)dodecyloxy]xanthen-9-one; 3-[3-(benzylmethylamino)propoxy]xanthen-9-one; 3-[3-[(2-methoxybenzyl)methylamino]propoxy]-xanthen-9-one; 3-[4-(benzylmethylamino)butoxy]xanthen-9-one; 3-[5-(benzylmethylamino)pentyloxy]xanthen-9-one; 3-[6-(benzylmethylamino)hexyloxy]xanthen-9-one; 3-[7-(benzylmethylamino)-heptyloxy]xanthen-9-one; 3-[7-(benzylmethylamino)heptyloxy]-6-methoxyxanthen-9-one; 3-[7-[(2,3-dimethoxybenzyl)methylamino]heptyloxy]xanthen-9-one; 3-[7-[(2,5-dimethoxybenzyl)methylamino]heptyloxy]xanthen-9-one; 3-[7-[(2-chlorobenzyl)methylamino]-heptyloxy]-xanthen-9-one; 3-[7-[(2-methoxybenzyl)methylamino]heptyloxy]-xanthen-9-one; 3-[7-[(3-chlorobenzyl)methylamino]-heptyloxy]-xanthen-9-one; 3-[7-[(3-methoxybenzyl)methylamino]heptyloxy]-xanthen-9-one; 3-[7-[(4-chlorobenzyl)methylamino]-heptyloxy]-xanthen-9-one; 3-[7-[(4-methoxybenzyl)methylamino]heptyloxy]-xanthen-9-one; 3-[7-[ethyl-(2-methoxybenzyl)amino]heptyloxy]-xanthen-9-one; 3-[7-[methyl-(2,3,4-trimethoxybenzyl)amino]-heptyloxy]xanthen-9-one; 3-[7-[methyl-(2-methylbenzyl)amino]-heptyloxy]-xanthen-9-one; 3-[7-[methyl-(2-nitrobenzyl)amino]heptyloxy]-xanthen-9-one; 3-[8-(benzylmethylamino)octyloxy]xanthen-9-one; 3-[9-(benzylmethylamino)nonyloxy]xanthen-9-one; 3-[omega-(benzylmethylamino)alkoxy]xanthen-9-ones (structure-activity relationships, overview); 6-[7-(benzylmethylamino)heptyloxy]-2,3-dimethoxyxanthen-9-one; xanthostigmine
IC50: 0.0003 mM for xanthostigmine; 0.00218 mM for 3-[7-[(2-methoxybenzyl)methylamino]heptyloxy]-xanthen-9-one (pH 8.0, 37°C); 0.00232 mM for 6-[7-(benzylmethylamino)heptyloxy]-2,3-dimethoxyxanthen-9-one (pH 8.0, 37°C); 0.00268 mM for 3-[3-(benzylmethylamino)propoxy]xanthen-9-one (pH 8.0, 37°C); 0.00282 mM for 3-[7-(benzylmethylamino)-heptyloxy]xanthen-9-one (pH 8.0, 37°C); 0.00289 mM for 3-[6-(benzylmethylamino)hexyloxy]xanthen-9-one (pH 8.0, 37°C); 0.00315 mM for 3-[7-[ethyl-(2-methoxybenzyl)amino]heptyloxy]-xanthen-9-one (pH 8.0, 37°C); 0.0034 mM for 3-[3-[(2-methoxybenzyl)methylamino]propoxy]-xanthen-9-one (pH 8.0, 37°C); 0.00625 mM for 3-[4-(benzylmethylamino)butoxy]xanthen-9-one (pH 8.0, 37°C); 0.00778 mM for 3-[5-(benzylmethylamino)pentyloxy]xanthen-9-one (pH 8.0, 37°C); 0.00784 mM for 3-[7-(benzylmethylamino)heptyloxy]-6-methoxyxanthen-9-one (pH 8.0, 37°C); 0.0103 mM for 3-[8-(benzylmethylamino)octyloxy]xanthen-9-one (pH 8.0, 37°C); 0.04 mM for 3-[7-[(3-methoxybenzyl)methylamino]heptyloxy]-xanthen-9-one (pH 8.0, 37°C); 0.127 mM for 3-[7-[(2,5-dimethoxybenzyl)methylamino]heptyloxy]xanthen-9-one (pH 8.0, 37°C); 0.138 mM for 3-[7-[(2,3-dimethoxybenzyl)methylamino]heptyloxy]xanthen-9-one (pH 8.0, 37°C); 0.152 mM for 3-[9-(benzylmethylamino)nonyloxy]xanthen-9-one (pH 8.0, 37°C); 0.155 mM for 3-[7-[methyl-(2,3,4-trimethoxybenzyl)amino]-heptyloxy]xanthen-9-one (pH 8.0, 37°C); 0.36 mM for 3-[7-[(4-methoxybenzyl)methylamino]heptyloxy]-xanthen-9-one (pH 8.0, 37°C); 0.388 mM for 3-[10-(benzylmethylamino)decyloxy]xanthen-9-one (pH 8.0, 37°C); 0.413 mM for 3-[7-[methyl-(2-nitrobenzyl)amino]heptyloxy]-xanthen-9-one (pH 8.0, 37°C); 0.433 mM for 3-[7-[(2-chlorobenzyl)methylamino]-heptyloxy]-xanthen-9-one (pH 8.0, 37°C); 0.565 mM for 3-[7-[methyl-(2-methylbenzyl)amino]-heptyloxy]-xanthen-9-one (pH 8.0, 37°C); 0.594 mM for 3-[7-[(3-chlorobenzyl)methylamino]-heptyloxy]-xanthen-9-one (pH 8.0, 37°C); 0.626 mM for 3-[11-(benzylmethylamino)undecyloxy]xanthen-9-one (pH 8.0, 37°C); 0.908 mM for 3-[12-(benzylmethylamino)dodecyloxy]xanthen-9-one (pH 8.0, 37°C); 1.05 mM for 3-[7-[(4-chlorobenzyl)methylamino]-heptyloxy]-xanthen-9-one (pH 8.0, 37°C)
Source tissue: commercial preparation (from erythrocytes); erythrocyte
pH optimum: 8 (assay at)
Temperature optimum: 37 °C (assay at)
Names used: AChE

Richter, S.; Nieveler, J.; Schulze, H.; Bachmann, T.T.; Schmid, R.D. High yield production of a mutant Nippostrongylus brasiliensis acetylcholinesterase in Pichia pastoris and its purification (2006), Biotechnol. Bioeng., 93, 1017-1022.
Organisms: Nippostrongylus brasiliensis
Protein: AChE B gene
Inhibitors (-): chlorpyrifos (strong inhibition, used for active site titration)
Specific activity: 3300-3400 µmol/min/mg (purified recombinant enzyme mutant M301A)
Variants: M301A (site-directed mutagenesis, mutation in the acyl pocket of the active site)
Subunits: monomer (1 * 69000, recombinant enzyme, SDS-PAGE)
Molecular weight: 69000 Da (about, recombinant enzyme, gel filtration)
pH optimum: 7.2 (assay at)
Cloning: AChE B gene, high-yield overexpression of enzyme mutant M301A in Pichia pastoris strain X33 as secreted protein, high-cell-density fermentation, overview
Purification: recombinant enzyme mutant M301A 1.9fold from Pichia pastoris strain X33 culture supernatant by cross-flow filtration and anion-exchange chromatography to 97% purity/near homogeneity with a yield of 87%, large sclae purification method development
Application: diagnostics (application in AChE biosensor)
Names used: AChE

Mazzanti, C.M.; Spanevello, R.M.; Obregon, A.; Pereira, L.B.; Streher, C.A.; Ahmed, M.; Mazzanti, A.; Graca, D.L.; Morsch, V.M.; Schetinger, M.R. Ethidium bromide inhibits rat brain acetylcholinesterase activity in vitro (2006), Chem. Biol. Interact., 162, 121-127.
Organisms: Rattus norvegicus
Substrates and products: acetylthiocholine + H2O -> thiocholine + acetate
Inhibitors (-): Ethidium bromide (uncompetitive inhibition at concentrations of 0.00625-0.1 mM in all brain regions except for the cerebellum where the inhibition is of a mixed-type)
Ki: tissue-dependent inhibition kinetics, overview; 0.0024-0.0059 mM for Ethidium bromide (pH 7.5, 25°C)
IC50: 0.0049-0.009 mM for Ethidium bromide (pH 7.5, 25°C)
Source tissue: brain; cerebellum; cerebral cortex; hippocampus; striatum
pH optimum: 7.5 (assay at)
Temperature optimum: 25 °C (assay at)
Names used: AChE

Gadepalli, R.S.; Rimoldi, J.M.; Fronczek, F.R.; Nillos, M.; Gan, J.; Deng, X.; Rodriguez-Fuentes, G.; Schlenk, D. Synthesis of fenthion sulfoxide and fenoxon sulfoxide enantiomers: effect of sulfur chirality on acetylcholinesterase activity (2007), Chem. Res. Toxicol., 20, 257-262.
Organisms: Electrophorus electricus, Homo sapiens
Substrates and products: acetylthiocholine + H2O -> thiocholine + acetate [Homo sapiens, Electrophorus electricus]
Inhibitors (-): (R)-(+)-fenoxon sulfoxide [Electrophorus electricus, Homo sapiens]; (R)-(+)-fenthion sulfoxide [Electrophorus electricus, Homo sapiens]; (rac) fenoxon sulfoxide [Electrophorus electricus, Homo sapiens]; (rac) fenthion sulfoxide [Electrophorus electricus, Homo sapiens]; (S)-(-)-fenoxon sulfoxide [Electrophorus electricus, Homo sapiens]; (S)-(-)-fenthion sulfoxide [Electrophorus electricus, Homo sapiens]; fenoxon [Electrophorus electricus, Homo sapiens]; fenthion [Electrophorus electricus, Homo sapiens]
Ki: 0.0012 mM for (R)-(+)-fenoxon sulfoxide (pH 7.5, 25°C, recombinant enzyme) [Homo sapiens]; 0.0013 mM for (R)-(+)-fenoxon sulfoxide (pH 7.5, 25°C, recombinant enzyme) [Electrophorus electricus]; 0.0017 mM for fenoxon (pH 7.5, 25°C, recombinant enzyme) [Homo sapiens]; 0.0017 mM for (rac) fenoxon sulfoxide (pH 7.5, 25°C, recombinant enzyme) [Electrophorus electricus]; 0.0041 mM for fenoxon (pH 7.5, 25°C, recombinant enzyme) [Electrophorus electricus]; 0.0043 mM for (rac) fenoxon sulfoxide (pH 7.5, 25°C, recombinant enzyme) [Homo sapiens]; 0.0143 mM for fenthion (pH 7.5, 25°C, recombinant enzyme) [Homo sapiens]; 0.0215 mM for (S)-(-)-fenoxon sulfoxide (pH 7.5, 25°C, recombinant enzyme) [Electrophorus electricus]; 0.0221 mM for fenthion (pH 7.5, 25°C, recombinant enzyme) [Electrophorus electricus]; 0.0407 mM for (S)-(-)-fenoxon sulfoxide (pH 7.5, 25°C, recombinant enzyme) [Homo sapiens]
IC50: 0.0065 mM for (R)-(+)-fenoxon sulfoxide (pH 7.5, 25°C, recombinant enzyme) [Electrophorus electricus]; 0.0069 mM for (R)-(+)-fenoxon sulfoxide (pH 7.5, 25°C, recombinant enzyme) [Homo sapiens]; 0.0087 mM for (rac) fenoxon sulfoxide (pH 7.5, 25°C, recombinant enzyme) [Electrophorus electricus]; 0.0097 mM for fenoxon (pH 7.5, 25°C, recombinant enzyme) [Homo sapiens]; 0.021 mM for fenoxon (pH 7.5, 25°C, recombinant enzyme) [Electrophorus electricus]; 0.023 mM for (rac) fenoxon sulfoxide (pH 7.5, 25°C, recombinant enzyme) [Homo sapiens]; 0.0807 mM for fenthion (pH 7.5, 25°C, recombinant enzyme) [Homo sapiens]; 0.111 mM for (S)-(-)-fenoxon sulfoxide (pH 7.5, 25°C, recombinant enzyme) [Electrophorus electricus]; 0.114 mM for fenthion (pH 7.5, 25°C, recombinant enzyme) [Electrophorus electricus]; 0.23 mM for (S)-(-)-fenoxon sulfoxide (pH 7.5, 25°C, recombinant enzyme) [Homo sapiens]; 1 mM for (rac) fenthion sulfoxide (above, pH 7.5, 25°C, recombinant enzyme) [Homo sapiens, Electrophorus electricus]; 1 mM for (R)-(+)-fenthion sulfoxide (above, pH 7.5, 25°C, recombinant enzyme) [Homo sapiens, Electrophorus electricus]; 1 mM for (S)-(+)-fenthion sulfoxide (above, pH 7.5, 25°C, recombinant enzyme) [Homo sapiens, Electrophorus electricus]
Source tissue: commercial preparation (lyophilized recombinant enzyme) [Homo sapiens, Electrophorus electricus]
pH optimum: 7.5 (assay at) [Homo sapiens, Electrophorus electricus]
Temperature optimum: 25 °C (assay at) [Homo sapiens, Electrophorus electricus]
Names used: AChE [Homo sapiens, Electrophorus electricus]